Curated chemical-gene interactions, Comparative Toxicogenomics Database
Organism: Danio rerio

The compound results in increased expression of mRNA:
- hsd17b1, hsd3b1, lhcgr, star, thraa, thrb (PMID 21158436)
- dio2 (PMID 26765085)
- tshba (PMID 22571824)

The compound results in decreased expression of mRNA:
- dio3b, thraa, thrb (PMID 26765085)
- mbpa (PMID 27462272)

Interactions in context:
- [the compound co-treated with Iopanoic Acid] results in increased expression of MYH7 protein (PMID 36822074)

Effects on cell and tissue processes:
- [the compound co-treated with Iopanoic Acid] results in decreased aerobic respiration, in Tail, Muscles, Mitochondria (PMID 36822074)
- the compound affects amino acid metabolic process, in Embryo, Nonmammalian (PMID 37236578)
- [the compound affects amino acid metabolic process] which results in decreased abundance of Aspartic Acid, in Embryo, Nonmammalian (PMID 37236578)
- [the compound affects amino acid metabolic process] which results in increased abundance of pipecolic acid, in Embryo, Nonmammalian (PMID 37236578)
- [the compound affects amino acid metabolic process] which results in increased abundance of Tyrosine, in Embryo, Nonmammalian (PMID 37236578)
- [the compound co-treated with Iopanoic Acid] results in decreased cAMP-dependent protein kinase activity, in Muscles (PMID 36822074)
- the compound affects embryo development, in Embryo, Nonmammalian (PMID 37236578)
- [the compound affects embryo development] which affects eye development, in Embryo, Nonmammalian, Eye (PMID 37236578)
- [the compound affects embryo development] which affects swim bladder development, in Embryo, Nonmammalian (PMID 37236578)
- the compound affects eye development, in Embryo, Nonmammalian, Eye (PMID 37236578)
- [the compound results in increased negative regulation of thyroid hormone generation] which results in increased expression of TG mRNA, in Thyroid Gland (PMID 30157258)
- the compound results in decreased optomotor response, in Embryo, Nonmammalian, Eye (PMID 26765085)
- the compound affects phototaxis (PMID 31121238)
- [the compound affects phototaxis] which affects swimming behavior (PMID 31121238)
- [[the compound co-treated with SLC16A2 protein] affects phototaxis] which affects swimming behavior (PMID 31121238)
- tetraiodothyroacetic acid affects the reaction [[[the compound co-treated with SLC16A2 protein] affects phototaxis] which affects swimming behavior] (PMID 31121238)
- the compound affects retinal pigment epithelium development, in Embryo, Nonmammalian, Retinal Pigment Epithelium (PMID 26765085)
- the compound affects swim bladder development, in Embryo, Nonmammalian (PMID 37236578)
- the compound affects swimming, in Embryo, Nonmammalian (PMID 26765085)
- [the compound affects visual behavior] which affects swimming behavior (PMID 31121238)
- [[the compound co-treated with SLC16A2 protein] affects visual behavior] which affects swimming behavior (PMID 31121238)
- tetraiodothyroacetic acid affects the reaction [[[the compound co-treated with SLC16A2 protein] affects visual behavior] which affects swimming behavior] (PMID 31121238)
- the compound affects visual behavior (PMID 31121238)
- [the compound co-treated with SLC16A2 protein] affects visual behavior (PMID 31121238)

Compound: Propylthiouracil (MeSH D011441)
